MNXR165867: 2-oxoglutarate synthase

Reaction: 2 oxidized [2Fe-2S]-[ferredoxin] + 2-oxoglutarate + CoA = 2 reduced [2Fe-2S]-[ferredoxin] + succinyl-CoA + CO2
Not balanced or not checked.
EC numbers: 1.2.7.3 (2-oxoglutarate synthase)

The same reaction in each source database:
- Rhea 17297: 2 oxidized [2Fe-2S]-[ferredoxin] + 2-oxoglutarate + CoA = succinyl-CoA + 2 reduced [2Fe-2S]-[ferredoxin] + CO2 + H(+)
